MIH1 (SGD:S000004639)
Organism: Saccharomyces cerevisiae S288C
Type: Gene Ontology causal activity model

Annotated activities:
- MIH1 acts in G2/M transition of mitotic cell cycle [PMID 2649252]
- MIH1 has protein tyrosine phosphatase activity [PMID 2649252]
Other statements:
- MIH1 (located in cytoplasm) [PMID 14562095]
- MIH1 (located in nucleus) [PMID 14562095]